Organism: Desulforudis audaxviator (strain MP104C)

Sub-pathway: alpha-ribazole from 5,6-dimethylbenzimidazole
Step 1 of 2: Nicotinate-nucleotide--dimethylbenzimidazole phosphoribosyltransferase, gene cobT (Daud_1314), UniProt B1I4H2, EC 2.4.2.21
  5,6-dimethylbenzimidazole + nicotinate beta-D-ribonucleotide = alpha-ribazole 5'-phosphate + nicotinate + H(+) [RHEA:11196]
  Function: Catalyzes the synthesis of alpha-ribazole-5'-phosphate from nicotinate mononucleotide (NAMN) and 5,6-dimethylbenzimidazole (DMB).
  Evidence for the pathway: by sequence model

Pathway: alpha-ribazole biosynthesis (nucleoside biosynthesis) in Desulforudis audaxviator (strain MP104C).
